Relations of Homo sapiens POP4 in PhosphoSitePlus, through Pathway Commons

POP4 has its phosphorylation controlled by CHEK1 [PMID 17525332, 18077418, 19276368, 21712546, 21851590, 22424773 and 7 more].